Ferroptosis by PI3K/Akt signaling pathway: a promising therapeutic axis in cancer
Regulation of ferroptosis by PI3K/Akt signaling pathway: a promising therapeutic axis in cancer. Hua Su, et al. Front Cell Dev Biol. 2024;12(NA). PMC10982379, F6

A summary of the mechanisms involved in acquiring therapy resistance (chemotherapy, immunotherapy, and radiotherapy) through the suppression of ferroptosis by the PI3K/Akt signaling pathway in cancers

Automatic matches of the figure's words to Homo sapiens gene names (unchecked): CERK, ABCC5, GPX4, FTH1, VDAC1, SLC7A11, IFNG, PGAM1, LCN2
